MNXR175266: ADPREDUCT-RXN.c

Reaction: H(+) (MNXM1) + ADP (MNXM40333) + Red-Thioredoxin (MNXM741336) = Ox-Thioredoxin (MNXM729080) + dADP (MNXM735047) + H2O (WATER)
Mass and charge balanced.
Compounds:
- H(+) (MNXM1; mnx:PROTON), H, charge 1, SMILES [H+]
- ADP (MNXM40333; chebi:456216), C10H12N5O10P2, charge -3, SMILES NC1=NC=NC2=C1N=CN2[C@@H]1O[C@H](COP(=O)([O-])OP(=O)([O-])[O-])[C@@H](O)[C@H]1O
- Red-Thioredoxin (MNXM741336; seedM:cpd28060), C10H14N4O4S2*4, charge 0, SMILES [*][NH2+]C(C[S-])C(=O)NC([*])C(=O)NC([*])C(=O)NC(CS)C([*])=O
- Ox-Thioredoxin (MNXM729080; seedM:cpd27735), C10H13N4O4S2*4, charge 1, SMILES [*][NH2+]C1CSSCC(C([*])=O)NC(=O)C([*])NC(=O)C([*])NC1=O
- dADP (MNXM735047; chebi:57667), C10H12N5O9P2, charge -3, SMILES NC1=NC=NC2=C1N=CN2[C@H]1C[C@H](O)[C@@H](COP(=O)([O-])OP(=O)([O-])[O-])O1
- H2O (WATER; mnx:WATER), H2O, charge 0, SMILES [H]O[H]
EC numbers: 1.17.4.1 (ribonucleoside-diphosphate reductase)

The same reaction in each source database:
- ModelSEED rxn19077 (ADPREDUCT-RXN.c): H2O + dADP + Ox-Thioredoxin = ADP + Red-Thioredoxin
- ModelSEED rxn27689 (ADPREDUCT-RXN.d): H2O + dADP + Ox-Thioredoxin = ADP + Red-Thioredoxin
